5-aminoimidazole ribonucleotide biosynthesis I

Organism: Arabidopsis thaliana
Source: AraCyc 15.0

Reactions in order:
1. 5-phospho-α-D-ribose 1-diphosphate + L-glutamine + H2O => 5-phospho-β-D-ribosylamine + diphosphate + L-glutamate (EC 2.4.2.14; PRPPAMIDOTRANS-RXN; location: plastid stroma, cytosol)
   enzyme: amidophosphoribosyltransferase, encoded by AT4G34740.1; located in plastid stroma; evidence: author statement, computational, experimental, PMID 14977588, 7948903
   enzyme: amidophosphoribosyltransferase, encoded by AT2G16570.1; evidence: computational, PMID 7948903
   enzyme: amidophosphoribosyltransferase, encoded by AT4G38880.1; evidence: computational
2. ATP + 5-phospho-β-D-ribosylamine + glycine => H+ + ADP + phosphate + N1-(5-phospho-β-D-ribosyl)glycinamide (EC 6.3.4.13; GLYRIBONUCSYN-RXN)
   enzyme: glycinamide ribonucleotide synthetase, encoded by AT1G09830.1; evidence: experimental, PMID 7920700
3. a 10-formyltetrahydrofolate + N1-(5-phospho-β-D-ribosyl)glycinamide => a tetrahydrofolate + N2-formyl-N1-(5-phospho-β-D-ribosyl)glycinamide + H+ (EC 2.1.2.2; GART-RXN)
   enzyme: phosphoribosylglycinamide formyltransferase, encoded by AT1G31220.1; evidence: experimental, PMID 7920700
4. ATP + N2-formyl-N1-(5-phospho-β-D-ribosyl)glycinamide + L-glutamine + H2O => H+ + L-glutamate + ADP + phosphate + 2-(formamido)-N1-(5-phospho-β-D-ribosyl)acetamidine (EC 6.3.5.3; FGAMSYN-RXN)
   enzyme: phosphoribosylformylglycinamidine synthase, encoded by AT2G46308.1; evidence: computational
   enzyme: phosphoribosylformylglycinamidine synthase, encoded by AT1G74260.1; evidence: author statement, PMID 18441219
5. ATP + 2-(formamido)-N1-(5-phospho-β-D-ribosyl)acetamidine => H+ + ADP + phosphate + 5-amino-1-(5-phospho-β-D-ribosyl)imidazole (EC 6.3.3.1; AIRS-RXN)
   enzyme: phosphoribosylformylglycinamidine cyclo-ligase, encoded by AT3G55010.1; evidence: computational, experimental, PMID 8108507, 4084560, 3036807, 7920700

Genes (8): ASE2, ASE1, ASE3, PUR2, AT1G31220, AT2G46308, PUR4, PUR5

Identifier: PWY-6121
Pathway class: 5-Aminoimidazole Ribonucleotide Biosynthesis
Linked pathways: 5-phospho-α-D-ribose 1-diphosphate -> PRPP biosynthesis I
Evidence: experimental
References: PMID 8108507

Summary:
5-amino-1-(5-phospho-β-D-ribosyl)imidazole (AIR) is a key intermediate in the biosynthesis of purine nocleotides and thiamine. It is synthesized from 5-phospho-α-D-ribose 1-diphosphate (PRPP) in 5 steps, catalyzed by the enzymes amidophosphoribosyltransferase, phosphoribosylamine-glycine ligase, MONOMER-485, phosphoribosylformylglycinamide synthetase and phosphoribosylformylglycinamide cyclo-ligase.

The pathway is highly conserved among organisms, but its regulation and the organization of the genes encoding the enzymes vary. Regulation of the pathway has been well studied in microbes such as Escherichia coli, Bacillus subtilis and Saccharomyces cerevisiae, but little is known about its regulation in higher eukaryotes [PMID 8938402].

Some organisms, such as the mycoplasmas, do not biosynthesize purine and pyrimidine bases de novo and must rely on salvage pathways [PMID 11737647].
